Autolysis/ based on similarity

Organism: Bacillus subtilis 168
Source: SubtiWiki functional category

Genes and their functions:
- ykvT (BSU_13820): unknown
- ytkC (BSU_30640): unknown
   localization: cell membrane (according to UniProt)

Parent categories: Cellular processes > Cell envelope and cell division > Cell wall degradation/ turnover
